Ligand: XCL2
Organism: Mus musculus

Receptors in cell-cell communication lists:
Xcr1 (Chemokine XC receptor 1): listed by Yuzwa 2016